Pathway figure: Higher expression of genes involved in O-glycan synthesis in the carcinoma compared to the papillary adenocarcinoma tumors
Paper: Different gene-expression profiles for the poorly differentiated carcinoma and the highly differentiated papillary adenocarcinoma in mammary glands support distinct metabolic pathways. Tali Eilon, et al. BMC Cancer. 2008;8:270-270. PMC2564980, Figure 7
Automatic matches of the figure's words to Homo sapiens gene names (unchecked): GALNT10, GALNT2, GALNT7

Caption: Higher expression of genes involved in O-glycan synthesis in the carcinoma compared to the papillary adenocarcinoma tumors. KEGG pathway analysis was performed using DAVID software. Light gray background – significantly (P < 0.05) higher expression in carcinoma; gray background – no significant difference; frame around background – over twofold difference. The underlined letters C (carcinoma) or P (papillary adenocarcinoma) which follow the gene name indicate the type of tumor in which gene expression is exclusively different from the mammary gland. The direction of the arrows indicates the type of change (up- or downregulation). One arrow – statistically significant (P < 0.05) difference. Two arrows – statistically significant and over twofold difference.
